NAD(P)H dehydrogenase (quinone)
Rhea reaction RHEA:46160 (part 2 of 2)

- Geobacter metallireducens (strain ATCC 53774 / DSM 7210 / GS-15): Gmet_0771, NAD(P)H dehydrogenase (quinone) (Q39XL1; by sequence model)
- Geobacter sulfurreducens (strain ATCC 51573 / DSM 12127 / PCA): GSU0804, NAD(P)H dehydrogenase (quinone) (Q74F05; by sequence model)
- Geotalea daltonii (strain DSM 22248 / JCM 15807 / FRC-32) (Geobacter daltonii): Geob_3294, NAD(P)H dehydrogenase (quinone) (B9M4V3; by sequence model)
- Geotalea uraniireducens (strain Rf4) (Geobacter uraniireducens): Gura_2508, NAD(P)H dehydrogenase (quinone) (A5G4G8; by sequence model)
- Gluconacetobacter diazotrophicus (strain ATCC 49037 / DSM 5601 / CCUG 37298 / CIP 103539 / LMG 7603 / PAl5): GDI1484, NAD(P)H dehydrogenase (quinone) (A9HFY5; by sequence model)
- Haemophilus influenzae (strain ATCC 51907 / DSM 11121 / KW20 / Rd): ndh, Type II NADH:quinone oxidoreductase (P44856; by similarity)
- Halorhodospira halophila (strain DSM 244 / SL1) (Ectothiorhodospira halophila (strain DSM 244 / SL1)): Hhal_0608, NAD(P)H dehydrogenase (quinone) (A1WUN2; by sequence model)
- Hydrogenovibrio crunogenus (strain DSM 25203 / XCL-2) (Thiomicrospira crunogena): Tcr_1010, NAD(P)H dehydrogenase (quinone) (Q31GW8; by sequence model)
- Klebsiella aerogenes (Enterobacter aerogenes): kefF, Glutathione-regulated potassium-efflux system ancillary protein KefF (Q9X755; by sequence model)
- Klebsiella variicola (strain 342) (Klebsiella pneumoniae): KPK_3530, NAD(P)H dehydrogenase (quinone) (B5XXP0; by sequence model); kefF, Glutathione-regulated potassium-efflux system ancillary protein KefF (B5Y1Z9; by sequence model)
- Marinobacter nauticus (strain ATCC 700491 / DSM 11845 / VT8) (Marinobacter aquaeolei): Maqu_3134, NAD(P)H dehydrogenase (quinone) (A1U5D9; by sequence model)
- Marinomonas sp. (strain MWYL1): Mmwyl1_4139, NAD(P)H dehydrogenase (quinone) (A6W2V6; by sequence model)
- Methanosarcina acetivorans (strain ATCC 35395 / DSM 2834 / JCM 12185 / C2A): MA_1189, NAD(P)H dehydrogenase (quinone) (P58796; by sequence model)
- Methanosarcina barkeri (strain Fusaro / DSM 804): Mbar_A1914, NAD(P)H dehydrogenase (quinone) (Q46B88; by sequence model)
- Methanosarcina mazei (strain ATCC BAA-159 / DSM 3647 / Goe1 / Go1 / JCM 11833 / OCM 88) (Methanosarcina frisia): MM_2224, NAD(P)H dehydrogenase (quinone) (Q8PUV4; by sequence model)
- Methylobacterium radiotolerans (strain ATCC 27329 / DSM 1819 / JCM 2831 / NBRC 15690 / NCIMB 10815 / 0-1): Mrad2831_3831, NAD(P)H dehydrogenase (quinone) (B1LY35; by sequence model)
- Methylobacterium sp. (strain 4-46): M446_2368, NAD(P)H dehydrogenase (quinone) (B0UFU2; by sequence model)
- Methylocella silvestris (strain DSM 15510 / CIP 108128 / LMG 27833 / NCIMB 13906 / BL2): Msil_3216, NAD(P)H dehydrogenase (quinone) (B8EMJ5; by sequence model)
- Methylorubrum extorquens (strain CM4 / NCIMB 13688) (Methylobacterium extorquens): Mchl_4647, NAD(P)H dehydrogenase (quinone) (B7KQ28; by sequence model)
- Methylorubrum extorquens (strain PA1) (Methylobacterium extorquens): Mext_4280, NAD(P)H dehydrogenase (quinone) (A9VY95; by sequence model)
- Methylorubrum populi (strain ATCC BAA-705 / NCIMB 13946 / BJ001) (Methylobacterium populi): Mpop_4797, NAD(P)H dehydrogenase (quinone) (B1ZJX9; by sequence model)
- Mycobacterium tuberculosis (strain CDC 1551 / Oshkosh): lpdA, NAD(P)H dehydrogenase (quinone) (P9WHH6)
- Nitrobacter winogradskyi (strain ATCC 25391 / DSM 10237 / CIP 104748 / NCIMB 11846 / Nb-255): Nwi_0978, NAD(P)H dehydrogenase (quinone) (Q3SU01; by sequence model)
- Nitrosococcus oceani (strain ATCC 19707 / BCRC 17464 / JCM 30415 / NCIMB 11848 / C-107): Noc_2414, NAD(P)H dehydrogenase (quinone) (Q3J8H5; by sequence model)
- Oryza sativa subsp. japonica (Rice): Os01g0954000, Probable NADPH:quinone oxidoreductase 2 (Q941Y8); Os01g0953600, Probable NADPH:quinone oxidoreductase 1 (Q941Z0)
- Paraburkholderia phymatum (strain DSM 17167 / CIP 108236 / LMG 21445 / STM815) (Burkholderia phymatum): Bphy_3669, NAD(P)H dehydrogenase (quinone) (B2JML0; by sequence model)
- Paraburkholderia phytofirmans (strain DSM 17436 / LMG 22146 / PsJN) (Burkholderia phytofirmans): Bphyt_6351, NAD(P)H dehydrogenase (quinone) (B2T8L2; by sequence model)
- Paracoccus denitrificans (strain Pd 1222): Pden_4564, NAD(P)H dehydrogenase (quinone) (A1BAT3; by sequence model)
- Parvibaculum lavamentivorans (strain DS-1 / DSM 13023 / NCIMB 13966): Plav_2222, NAD(P)H dehydrogenase (quinone) (A7HVA3; by sequence model)
- Paulinella chromatophora (Freshwater filose amoeba): ndhH, NAD(P)H-quinone oxidoreductase subunit H, organellar chromatophore (B1X4A5; by sequence model); ndhK, NAD(P)H-quinone oxidoreductase subunit K, organellar chromatophore (B1X4R2; by sequence model); ndhJ, NAD(P)H-quinone oxidoreductase subunit J, organellar chromatophore (B1X4R3; by sequence model)
- Pectobacterium atrosepticum (strain SCRI 1043 / ATCC BAA-672) (Erwinia carotovora subsp. atroseptica): kefG, Glutathione-regulated potassium-efflux system ancillary protein KefG (Q6CZU4; by sequence model)
- Pectobacterium carotovorum subsp. carotovorum (strain PC1): kefG, Glutathione-regulated potassium-efflux system ancillary protein KefG (C6DG98; by sequence model)
- Photorhabdus laumondii subsp. laumondii (strain DSM 15139 / CIP 105565 / TT01) (Photorhabdus luminescens subsp. laumondii): plu1964, NAD(P)H dehydrogenase (quinone) (Q7N5I5; by sequence model)
- Pongo abelii (Sumatran orangutan) (Pongo pygmaeus abelii): NQO1, NAD(P)H dehydrogenase [quinone] 1 (Q5RD31; physiological direction left-to-right; by similarity)
- Pseudomonas putida (Arthrobacter siderocapsulatus): chrR, Quinone reductase (Q93T20; by similarity)
- Rhizobium johnstonii (strain DSM 114642 / LMG 32736 / 3841) (Rhizobium leguminosarum bv. viciae): RL1951, NAD(P)H dehydrogenase (quinone) (Q1MHW6; by sequence model)
- Rhizobium meliloti (strain 1021) (Ensifer meliloti) (Sinorhizobium meliloti): R01635, NAD(P)H dehydrogenase (quinone) 1 (Q92PU3; by sequence model); RA1061, NAD(P)H dehydrogenase (quinone) 3 (Q92Y27; by sequence model); RA0183, NAD(P)H dehydrogenase (quinone) 2 (Q930L2; by sequence model)
- Rhizobium rhizogenes (strain K84 / ATCC BAA-868) (Agrobacterium radiobacter): Arad_2057, NAD(P)H dehydrogenase (quinone) (B9JEB9; by sequence model)
- Rhizorhabdus wittichii (strain DSM 6014 / CCUG 31198 / JCM 15750 / NBRC 105917 / EY 4224 / RW1) (Sphingomonas wittichii): Swit_2810, NAD(P)H dehydrogenase (quinone) (A5VA47; by sequence model)
- Rhodopseudomonas palustris (strain ATCC BAA-98 / CGA009): RPA0909, NAD(P)H dehydrogenase (quinone) (Q6NBB9; by sequence model)
- Rhodopseudomonas palustris (strain BisA53): RPE_0710, NAD(P)H dehydrogenase (quinone) (Q07TR7; by sequence model)
- Rhodopseudomonas palustris (strain BisB18): RPC_0784, NAD(P)H dehydrogenase (quinone) (Q21B81; by sequence model)
- Rhodopseudomonas palustris (strain BisB5): RPD_4352, NAD(P)H dehydrogenase (quinone) (Q130C0; by sequence model)
- Rhodopseudomonas palustris (strain HaA2): RPB_4506, NAD(P)H dehydrogenase (quinone) (Q2IRH1; by sequence model)
- Rhodopseudomonas palustris (strain TIE-1): Rpal_0979, NAD(P)H dehydrogenase (quinone) (B3QFA1; by sequence model)
- Rhodospirillum centenum (strain ATCC 51521 / SW): RC1_1936, NAD(P)H dehydrogenase (quinone) (B6ITN1; by sequence model)
- Rhodospirillum rubrum (strain ATCC 11170 / ATH 1.1.1 / DSM 467 / LMG 4362 / NCIMB 8255 / S1): Rru_A0373, NAD(P)H dehydrogenase (quinone) (Q2RXG7; by sequence model)
- Saccharomyces cerevisiae (strain ATCC 204508 / S288c) (Baker's yeast): NDI1, Rotenone-insensitive NADH-ubiquinone oxidoreductase, mitochondrial (P32340); NDE1, External NADH-ubiquinone oxidoreductase 1, mitochondrial (P40215); NDE2, External NADH-ubiquinone oxidoreductase 2, mitochondrial (Q07500)
- Salmonella agona (strain SL483): SeAg_B1078, NAD(P)H dehydrogenase (quinone) (B5F202; by sequence model); kefF, Glutathione-regulated potassium-efflux system ancillary protein KefF (B5F766; by sequence model); kefG, Glutathione-regulated potassium-efflux system ancillary protein KefG (B5F8H0; by sequence model)
- Salmonella arizonae (strain ATCC BAA-731 / CDC346-86 / RSK2980): SARI_01881, NAD(P)H dehydrogenase (quinone) (A9MH45; by sequence model); kefF, Glutathione-regulated potassium-efflux system ancillary protein KefF (A9MQG7; by sequence model)
- Salmonella choleraesuis (strain SC-B67): kefG, Glutathione-regulated potassium-efflux system ancillary protein KefG (Q57J14; by sequence model); kefF, Glutathione-regulated potassium-efflux system ancillary protein KefF (Q57TH5; by sequence model)
- Salmonella dublin (strain CT_02021853): kefF, Glutathione-regulated potassium-efflux system ancillary protein KefF (B5FI28; by sequence model); kefG, Glutathione-regulated potassium-efflux system ancillary protein KefG (B5FJN2; by sequence model); SeD_A1194, NAD(P)H dehydrogenase (quinone) (B5FR47; by sequence model)
- Salmonella enteritidis PT4 (strain P125109): SEN0983, NAD(P)H dehydrogenase (quinone) (B5R056; by sequence model); kefF, Glutathione-regulated potassium-efflux system ancillary protein KefF (B5R1S3; by sequence model); kefG, Glutathione-regulated potassium-efflux system ancillary protein KefG (B5R2A9; by sequence model)
- Salmonella gallinarum (strain 287/91 / NCTC 13346): SG1008, NAD(P)H dehydrogenase (quinone) (B5R6H0; by sequence model); kefF, Glutathione-regulated potassium-efflux system ancillary protein KefF (B5RGB7; by sequence model); kefG, Glutathione-regulated potassium-efflux system ancillary protein KefG (B5RGZ7; by sequence model)
- Salmonella heidelberg (strain SL476): SeHA_C1229, NAD(P)H dehydrogenase (quinone) (B4TEP2; by sequence model); kefF, Glutathione-regulated potassium-efflux system ancillary protein KefF (B4TII5; by sequence model); kefG, Glutathione-regulated potassium-efflux system ancillary protein KefG (B4TKN3; by sequence model)
- Salmonella newport (strain SL254): kefG, Glutathione-regulated potassium-efflux system ancillary protein KefG (B4SUV8; by sequence model); SNSL254_A1214, NAD(P)H dehydrogenase (quinone) (B4T2V2; by sequence model); kefF, Glutathione-regulated potassium-efflux system ancillary protein KefF (B4T6L1; by sequence model)
- Salmonella paratyphi A (strain AKU_12601): SSPA1609, NAD(P)H dehydrogenase (quinone) (B5BBG6; by sequence model); kefG, Glutathione-regulated potassium-efflux system ancillary protein KefG (B5BH04; by sequence model)
- Salmonella paratyphi A (strain ATCC 9150 / SARB42): SPA1731, NAD(P)H dehydrogenase (quinone) (Q5PG91; by sequence model); kefG, Glutathione-regulated potassium-efflux system ancillary protein KefG (Q5PL20; by sequence model)
- Salmonella paratyphi B (strain ATCC BAA-1250 / SPB7): kefG, Glutathione-regulated potassium-efflux system ancillary protein KefG (A9MT18; by sequence model); SPAB_02430, NAD(P)H dehydrogenase (quinone) (A9N6R4; by sequence model)
- Salmonella paratyphi C (strain RKS4594): kefG, Glutathione-regulated potassium-efflux system ancillary protein KefG (C0Q0D4; by sequence model); kefF, Glutathione-regulated potassium-efflux system ancillary protein KefF (C0Q4M9; by sequence model); SPC_2630, NAD(P)H dehydrogenase (quinone) (C0Q886; by sequence model)
- Salmonella schwarzengrund (strain CVM19633): SeSA_A1183, NAD(P)H dehydrogenase (quinone) (B4TSN0; by sequence model); kefF, Glutathione-regulated potassium-efflux system ancillary protein KefF (B4TWT0; by sequence model); kefG, Glutathione-regulated potassium-efflux system ancillary protein KefG (B4TXG0; by sequence model)
- Salmonella typhi: kefG, Glutathione-regulated potassium-efflux system ancillary protein KefG (P65511; by sequence model); STY1155, NAD(P)H dehydrogenase (quinone) (Q8Z7N9; by sequence model); kefF, Glutathione-regulated potassium-efflux system ancillary protein KefF (Q8Z9K1; by sequence model)
- Salmonella typhimurium (strain LT2 / SGSC1412 / ATCC 700720): kefG, Glutathione-regulated potassium-efflux system ancillary protein KefG (P65510; by sequence model); STM1119, NAD(P)H dehydrogenase (quinone) (Q8ZQ40; by sequence model); kefF, Glutathione-regulated potassium-efflux system ancillary protein KefF (Q8ZRW3; by sequence model)
- Schizosaccharomyces pombe (strain 972 / ATCC 24843) (Fission yeast): SPAC3A11.07, Probable NADH-ubiquinone oxidoreductase C3A11.07, mitochondrial (O14121); SPBC947.15c, Probable NADH-ubiquinone oxidoreductase C947.15c, mitochondrial (O43090)
- Serratia proteamaculans (strain 568): Spro_1813, NAD(P)H dehydrogenase (quinone) (A8GCS6; by sequence model); kefG, Glutathione-regulated potassium-efflux system ancillary protein KefG (A8GKL4; by sequence model)
- Shigella boydii serotype 18 (strain CDC 3083-94 / BS512): kefF, Glutathione-regulated potassium-efflux system ancillary protein KefF (B2U254; by sequence model)
- Shigella boydii serotype 4 (strain Sb227): kefF, Glutathione-regulated potassium-efflux system ancillary protein KefF (Q326I7; by sequence model)
- Shigella dysenteriae serotype 1 (strain Sd197): kefG, Glutathione-regulated potassium-efflux system ancillary protein KefG (Q32B14; by sequence model); SDY_0980, NAD(P)H dehydrogenase (quinone) (Q32HQ6; by sequence model); kefF, Glutathione-regulated potassium-efflux system ancillary protein KefF (Q32K50; by sequence model)
- Shigella flexneri: SF1008, NAD(P)H dehydrogenase (quinone) (P0A8G8; by sequence model); chrR, Quinone reductase (P0AGE8; by similarity); kefG, Glutathione-regulated potassium-efflux system ancillary protein KefG (Q83PX9; by sequence model); kefF, Glutathione-regulated potassium-efflux system ancillary protein KefF (Q83SQ4; by sequence model)
- Shigella flexneri serotype 5b (strain 8401): kefG, Glutathione-regulated potassium-efflux system ancillary protein KefG (Q0SZW5; by sequence model); SFV_1016, NAD(P)H dehydrogenase (quinone) (Q0T630; by sequence model); kefF, Glutathione-regulated potassium-efflux system ancillary protein KefF (Q0T8E9; by sequence model)
- Shigella sonnei (strain Ss046): SSON_1014, NAD(P)H dehydrogenase (quinone) (Q3Z3B7; by sequence model); kefF, Glutathione-regulated potassium-efflux system ancillary protein KefF (Q3Z5W3; by sequence model)
- Sinorhizobium fredii (strain NBRC 101917 / NGR234): NGR_c14790, NAD(P)H dehydrogenase (quinone) (C3MCH2; by sequence model)
- Solidesulfovibrio magneticus (strain ATCC 700980 / DSM 13731 / RS-1) (Desulfovibrio magneticus): DMR_02110, NAD(P)H dehydrogenase (quinone) (C4XGC2; by sequence model)
- Staphylococcus aureus (strain COL): SACOL0944, Type II NADH:quinone oxidoreductase (Q5HHE4; by similarity)
- Staphylococcus aureus (strain MRSA252): SAR0903, Type II NADH:quinone oxidoreductase (Q6GIE7; by similarity)
- Staphylococcus aureus (strain MSSA476): SAS0811, Type II NADH:quinone oxidoreductase (Q6GAY5; by similarity)
- Staphylococcus aureus (strain MW2): MW0823, Type II NADH:quinone oxidoreductase (Q8NXG0; by similarity)
- Staphylococcus aureus (strain Mu50 / ATCC 700699): SAV0941, Type II NADH:quinone oxidoreductase (Q99VE0; by similarity)
- Staphylococcus aureus (strain N315): SA0802, Type II NADH:quinone oxidoreductase (Q7A6J4; by similarity)
- Staphylococcus aureus (strain USA300): SAUSA300_0844, Type II NADH:quinone oxidoreductase (Q2FID4; by similarity)
- Staphylococcus aureus (strain bovine RF122 / ET3-1): SAB0807, Type II NADH:quinone oxidoreductase (Q2YWP9; by similarity)
- Staphylococcus epidermidis (strain ATCC 12228 / FDA PCI 1200): SE_0635, Type II NADH:quinone oxidoreductase (Q8CPV5; by similarity)
- Staphylococcus epidermidis (strain ATCC 35984 / DSM 28319 / BCRC 17069 / CCUG 31568 / BM 3577 / RP62A): SERP0527, Type II NADH:quinone oxidoreductase (Q5HQM1; by similarity)
- Staphylococcus haemolyticus (strain JCSC1435): SH2010, Type II NADH:quinone oxidoreductase (Q4L4V6; by similarity)
- Staphylococcus saprophyticus subsp. saprophyticus (strain ATCC 15305 / DSM 20229 / NCIMB 8711 / NCTC 7292 / S-41): SSP1834, Type II NADH:quinone oxidoreductase (Q49W80; by similarity)
- Syntrophobacter fumaroxidans (strain DSM 10017 / MPOB): Sfum_3387, NAD(P)H dehydrogenase (quinone) (A0LNQ8; by sequence model)
- Syntrophus aciditrophicus (strain SB): SYNAS_03520, NAD(P)H dehydrogenase (quinone) (Q2LPM7; by sequence model)
- Tolumonas auensis (strain DSM 9187 / NBRC 110442 / TA 4): Tola_0084, NAD(P)H dehydrogenase (quinone) (C4L7R5; by sequence model)
- Trichlorobacter lovleyi (strain ATCC BAA-1151 / DSM 17278 / SZ) (Geobacter lovleyi): Glov_0105, NAD(P)H dehydrogenase (quinone) (B3E9H6; by sequence model)
- Xanthobacter versatilis: Xaut_1023, NAD(P)H dehydrogenase (quinone) (A7IE31; by sequence model)
- Yersinia enterocolitica serotype O:8 / biotype 1B (strain NCTC 13174 / 8081): YE1941, NAD(P)H dehydrogenase (quinone) (A1JMU2; by sequence model); kefG, Glutathione-regulated potassium-efflux system ancillary protein KefG (A1JS77; by sequence model)
- Yersinia pestis: YPO1857, NAD(P)H dehydrogenase (quinone) (Q8ZF61; by sequence model); kefG, Glutathione-regulated potassium-efflux system ancillary protein KefG (Q8ZJC5; by sequence model)
- Yersinia pestis (strain Pestoides F): kefG, Glutathione-regulated potassium-efflux system ancillary protein KefG (A4TGX4; by sequence model); YPDSF_1268, NAD(P)H dehydrogenase (quinone) (A4TK49; by sequence model)
- Yersinia pestis bv. Antiqua (strain Angola): kefG, Glutathione-regulated potassium-efflux system ancillary protein KefG (A9R474; by sequence model); YpAngola_A2043, NAD(P)H dehydrogenase (quinone) (A9R7R8; by sequence model)
- Yersinia pestis bv. Antiqua (strain Antiqua): kefG, Glutathione-regulated potassium-efflux system ancillary protein KefG (Q1C2S8; by sequence model); YPA_1236, NAD(P)H dehydrogenase (quinone) (Q1C8L9; by sequence model)
- Yersinia pestis bv. Antiqua (strain Nepal516): kefG, Glutathione-regulated potassium-efflux system ancillary protein KefG (Q1CCS6; by sequence model); YPN_2266, NAD(P)H dehydrogenase (quinone) (Q1CHD6; by sequence model)
- Yersinia pseudotuberculosis serotype I (strain IP32953): kefG, Glutathione-regulated potassium-efflux system ancillary protein KefG (Q664Q4; by sequence model); YPTB1728, NAD(P)H dehydrogenase (quinone) (Q66BP3; by sequence model)
- Yersinia pseudotuberculosis serotype IB (strain PB1/+): YPTS_1860, NAD(P)H dehydrogenase (quinone) (B2K198; by sequence model); kefG, Glutathione-regulated potassium-efflux system ancillary protein KefG (B2K5P7; by sequence model)
- Yersinia pseudotuberculosis serotype O:1b (strain IP 31758): YpsIP31758_2261, NAD(P)H dehydrogenase (quinone) (A7FJ02; by sequence model); kefG, Glutathione-regulated potassium-efflux system ancillary protein KefG (A7FNQ1; by sequence model)
- Yersinia pseudotuberculosis serotype O:3 (strain YPIII): kefG, Glutathione-regulated potassium-efflux system ancillary protein KefG (B1JIU3; by sequence model); YPK_2363, NAD(P)H dehydrogenase (quinone) (B1JNA9; by sequence model)
- Zymomonas mobilis subsp. mobilis (strain ATCC 31821 / ZM4 / CP4): trpR, NAD(P)H dehydrogenase (quinone) (Q9XBR5; by sequence model)

Literature: PMID:10683249, PMID:9485311, PMID:2226388, PMID:7568029
